EC 1.3.3.10: tryptophan alpha,beta-oxidase (BRENDA)
Reaction: L-tryptophan + O2 = alpha,beta-didehydrotryptophan + H2O2
Class: Oxidoreductases > Acting on the CH-CH group of donors > With oxygen as acceptor
Synonyms: EC 1.4.3.17, L-tryptophan 2',3'-oxidase, L-tryptophan alpha,beta-dehydrogenase, LTO, tryptophan side chain oxidase II

Protein in Chromobacterium violaceum: strain ATCC12472 [Genet 1995, Genet 1994]
Substrates and products in Chromobacterium violaceum: adrenocorticotropic hormone + O2 -> ? + H2O2 [Genet 1995]; indole-3-propionate + O2 -> ? + H2O2 [Genet 1995]; L-tryptophan + O2 -> alpha,beta-didehydrotryptophan + H2O2 [Genet 1995]; L-tryptophanamide + O2 -> alpha,beta-didehydrotryptophanamide + H2O2 [Genet 1995]; luteinizing hormone-releasing hormone + O2 -> ? + H2O2 [Genet 1995]; N-acetyl-L-tryptophan + O2 -> N-acetyl-alpha,beta-didehydrotryptophan + H2O2 [Genet 1995]; N-acetyl-L-tryptophanamide + O2 -> N-acetyl-alpha,beta-didehydrotryptophanamide + H2O2 [Genet 1995, Genet 1994]; pentagastrin + O2 -> N-[(2E)-2-{[N-(tert-butoxycarbonyl)-beta-alanyl]amino}-3-(1H-indol-3-yl)prop-2-enoyl]-L-methionyl-L-alpha-aspartyl-L-phenylalaninamide + H2O2 [Genet 1995]
Cofactors in Chromobacterium violaceum: NAD+, NADP+, FAD, or FMN show no effect on the activity [Genet 1994]
Metals and ions in Chromobacterium violaceum: MgCl2 (10 mM, residual activity 103%) [Genet 1995]
Inhibitors (-) in Chromobacterium violaceum: 5-hydroxy-L-tryptophan (competitive inhibition, Ki: 0.037 mM) [Genet 1995]; D-tryptophan (competitive inhibition, Ki: 0.0066 mM) [Genet 1995]; methyl-3-indole (competitive inhibition, Ki: 0.0013 mM) [Genet 1995]; no inhibition with L-histidine, N-acetyl-L-phenylalaninamide and N-acetyl-L-tyrosinamide [Genet 1995, Genet 1994]; tryptamine (competitive inhibition, Ki: 0.0054 mMl) [Genet 1995]; 5-hydroxy-L-tryptophan [Genet 1994]; D-tryptophan [Genet 1994]; methyl-3-indole [Genet 1994]; tryptamine [Genet 1994]
Ki in Chromobacterium violaceum: 0.0013 mM for methyl-3-indole [Genet 1995, Genet 1994]; 0.0054 mM for tryptamine [Genet 1995, Genet 1994]; 0.0066 mM for D-tryptophan [Genet 1995, Genet 1994]; 0.037 mM for 5-hydroxy-L-tryptophan [Genet 1995, Genet 1994]
KM in Chromobacterium violaceum: 0.0058 mM for L-tryptophan [Genet 1995]; 0.0091 mM for L-Tryptophanamide [Genet 1995]; 0.0195 mM for N-Acetyl-L-tryptophanamide [Genet 1995, Genet 1994]; 0.02 mM for indole-3-propionate [Genet 1995]; 0.026 mM for pentagastrin (dehydrogenation of the tryptophanyl side chain) [Genet 1995]; 0.071 mM for Luteinizing hormone-releasing hormone (dehydrogenation of the tryptophanyl side chain) [Genet 1995]; 0.0791 mM for N-acetyl-L-tryptophan [Genet 1995]; 0.93 mM for adrenocorticotropic hormone (dehydrogenation of the tryptophanyl side chain) [Genet 1995]
kcat in Chromobacterium violaceum: 0.283 s-1 for adrenocorticotropic hormone (dehydrogenation of the tryptophanyl side chain) [Genet 1995]; 0.333 s-1 for Luteinizing hormone-releasing hormone (dehydrogenation of the tryptophanyl side chain) [Genet 1995]; 0.533 s-1 for pentagastrin (dehydrogenation of the tryptophanyl side chain) [Genet 1995]; 0.593 s-1 for L-Tryptophanamide [Genet 1995]; 0.66 s-1 for L-tryptophan [Genet 1995]; 0.753 s-1 for N-Acetyl-L-tryptophanamide [Genet 1995, Genet 1994]; 0.785 s-1 for indole-3-propionate [Genet 1995]; 0.79 s-1 for N-acetyl-L-tryptophan [Genet 1995]
Specific activity in Chromobacterium violaceum: 30.3 µmol/min/mg (after purification) [Genet 1995]
Localisation in Chromobacterium violaceum: cytoplasm [Genet 1994]
Subunits in Chromobacterium violaceum: octamer (alpha, 4 * 14000 + beta 4 * 74000, organized in an alpha4,beta4 manner, heterooligomeric structure, one heme molecule per alpha,beta protomer, SDS-PAGE) [Genet 1995, Genet 1994]
Molecular weight in Chromobacterium violaceum: 14000 Da (alpha, 4 * 14000 + beta 4 * 74000, organized in an alpha4,beta4 manner, heterooligomeric structure, one heme molecule per alpha,beta protomer, SDS-PAGE) [Genet 1995, Genet 1994]; 74000 Da (alpha, 4 * 14000 + beta 4 * 74000, organized in an alpha4,beta4 manner, heterooligomeric structure, one heme molecule per alpha,beta protomer, SDS-PAGE) [Genet 1995, Genet 1994]; 680000 Da (gel filtration) [Genet 1995, Genet 1994]
pH optimum in Chromobacterium violaceum: 5 [Genet 1995]
pH range in Chromobacterium violaceum: 3-9.5 [Genet 1994]
Temperature optimum in Chromobacterium violaceum: 80 °C [Genet 1994]
pH stability in Chromobacterium violaceum: 7 (after dilution in 0.1 M bis-Tris buffer) [Genet 1995]
Thermal stability in Chromobacterium violaceum: 80 °C (active up to 80øC) [Genet 1995]
Stability in Chromobacterium violaceum: active with 0.2 M dithiothreitol, 1% SDS, or 4.5 M urea [Genet 1995]
Storage in Chromobacterium violaceum: -80°C, for several months and for 24-48 h at room temperature in the absence of any additives [Genet 1994]
Purification in Chromobacterium violaceum: cell disruption with Eaton press, ultracentrifugation, ammonium sulfate precipitation, DEAE-column, concentration using centrifugal microcentrators, gel filtration, purified 108fold, yield 33.8% [Genet 1994]

Protein in Pseudomonas sp.: studied in [Takai 1984, Ito 1981]
Substrates and products in Pseudomonas sp.: tryptophan No.14 of alpha-globin + O2 -> alpha,beta-dehydrotryptophan + H2O2 [Takai 1984]; tryptophan No.15 of beta-globin + O2 -> alpha,beta-dehydrotryptophan + H2O2 [Takai 1984]
Inhibitors (-) in Pseudomonas sp.: Sodium dodecyl sulfate (no modification with 0.4% SDS) [Takai 1984]; Urea (no modification with 8 M urea) [Takai 1984]
Specific activity in Pseudomonas sp.: 0.02 µmol/min/mg (substrate tryptophanamide) [Ito 1981]; 0.07 µmol/min/mg (substrate tryptophan-leucine) [Ito 1981]; 0.31 µmol/min/mg (substrate tryptophan) [Ito 1981]; 0.74 µmol/min/mg (substrate leucin-tryptophan-leucin) [Ito 1981]; 1.08 µmol/min/mg (substrate indolepropionic acid) [Ito 1981]; 1.42 µmol/min/mg (substrate N-acetyltryptophanamide) [Ito 1981]; 1.82 µmol/min/mg (substrate N-acetyltryptophan) [Ito 1981]; 2.32 µmol/min/mg (substrate leucin-tryptophan) [Ito 1981]
Molecular weight in Pseudomonas sp.: 150000 Da [Ito 1981]
Purification in Pseudomonas sp.: gel filtration, phosphocellulose column chromatography, SDS-PAGE [Ito 1981]
Names used in Pseudomonas sp.: tryptophan side chain oxidase II [Takai 1984, Ito 1981]

Protein in Chromobacterium violaceum ATCC 12472: strain ATCC12472 [Genet 1995, Genet 1994]
Substrates and products in Chromobacterium violaceum ATCC 12472: indole-3-propionate + O2 -> ? + H2O2 [Genet 1995]; L-tryptophan + O2 -> alpha,beta-didehydrotryptophan + H2O2 [Genet 1995]; L-tryptophanamide + O2 -> alpha,beta-didehydrotryptophanamide + H2O2 [Genet 1995]; N-acetyl-L-tryptophan + O2 -> N-acetyl-alpha,beta-didehydrotryptophan + H2O2 [Genet 1995]; N-acetyl-L-tryptophanamide + O2 -> N-acetyl-alpha,beta-didehydrotryptophanamide + H2O2 [Genet 1995, Genet 1994]

Protein in Streptomyces coelicolor: studied in [Amir-Heidari 2007]
Substrates and products in Streptomyces coelicolor: calcium-dependent lipopeptide antibiotic + O2 -> ? + H2O2 [Amir-Heidari 2007]
Names used in Streptomyces coelicolor: L-tryptophan 2',3'-oxidase [Amir-Heidari 2007]; LTO [Amir-Heidari 2007]

Protein in Streptomyces coelicolor WH101.10: studied in [Amir-Heidari 2007]
Substrates and products in Streptomyces coelicolor WH101.10: calcium-dependent lipopeptide antibiotic + O2 -> ? + H2O2 [Amir-Heidari 2007]

References:
[Takai 1984] Takai, K.; Sasai, Y.; Morimoto, H.; Yamazaki, H.; Yoshii, H.; Inoue, S. Enzymatic dehydrogenation of tryptophan residues of human globins by tryptophan side chain oxidase II (1984), J. Biol. Chem., 259, 4452-4457.
[Ito 1981] Ito, S.; Takai, K.; Tokuyama, T.; Hayaishi, O. Enzymatic modification of tryptophan residues by tryptophan side chain oxidase I and II from Pseudomonas (1981), J. Biol. Chem., 256, 7834-7843.
[Genet 1995] Genet, R.; Benetti, P.H.; Hammadi, A.; Menez, A. L-tryptophan 2',3'-oxidase from Chromobacterium violaceum (1995), J. Biol. Chem., 270, 23540-23545.
[Genet 1994] Genet, R.; Donoyelle, C.; Menez, A. Purification and partial characterization of an amino acid alpha,beta-dehydrogenase, L-tryptophan 2',3'-oxidase from Chromobacterium violaceum (1994), J. Biol. Chem., 269, 18177-18184.
[Amir-Heidari 2007] Amir-Heidari, B.; Thirlway, J.; Micklefield, J. Stereochemical course of tryptophan dehydrogenation during biosynthesis of the calcium-dependent lipopeptide antibiotics (2007), Org. Lett., 9, 1513-1516.